UDP-N-acetyl-D-glucosaminouronate (cpd02782) in ModelSEED biochemistry

formula C17H22N3O18P2, charge -3, mass 618.0; SMILES CC(=O)N[C@H]1[C@@H](OP(=O)([O-])OP(=O)([O-])OC[C@H]2O[C@@H](n3ccc(=O)[nH]c3=O)[C@H](O)[C@@H]2O)O[C@H](C(=O)[O-])[C@@H](O)[C@@H]1O; InChIKey DZOGQXKQLXAPND-HHKCBAECSA-K

Synonyms: (2S,3S,4R,5R,6R)-5-acetamido-6-({[({[(2R,3S,4R,5R)-5-(2,4-dioxo-3,4-dihydropyrimidin-1(2H)-yl)-3,4-dihydroxytetrahydrofuran-2-yl]methoxy}phosphinato)oxy]phosphinato}oxy)-3,4-dihydroxytetrahydro-2H-pyran-2-carboxylate; UDP-GlcNAcA; UDP-N-2-acetamido-2-deoxy-alpha-D-glucuronate; UDP-N-acetyl-2-amino-2-deoxy-D-glucuronate; UDP-N-acetyl-2-amino-2-deoxy-alpha-D-glucuronate; UDP-N-acetyl-D-glucosaminuronate; UDP-N-acetyl-alpha-D-glucosaminouronate

KEGG C04573; MetaCyc UDP-N-ACETYL-2-AMINO-D-GLUCURONATE; ChEBI 65040

Formed in:
- H2O + 2 NAD + UDP-N-acetylglucosamine <=> 2 NADH + 3 H+ + UDP-N-acetyl-D-glucosaminouronate (rxn00298, EC 1.1.1.136)
Consumed in:
- UDP-N-acetyl-D-glucosaminouronate <=> UDP-N-acetyl-D-galactosaminuronic acid (rxn14342, EC 5.1.3.-)
- NAD + UDP-N-acetyl-D-glucosaminouronate <=> NADH + H+ + UDP-2-acetamido-2-deoxy-alpha-D-ribo-hex-3-uluronate (rxn40032, EC 1.1.1.335)